Candidate Homo sapiens genes, from OCR of the figure and alias matching: AR, GPX1, ERBB2

Caption: A schematic representation of androgens up-regulating PCa cell proliferation via p66Shc-ROS signal pathway. Androgen-stimulated PCa cell proliferation occurs at least in part through stabilization of p66Shc protein that results in increased ROS production, which leads to reversible cPAcP inactivation and ErbB-2 activation, followed by increased cell growth, survival and tumorigenicity.
Paper: Reactive oxygen species (ROS) by p66Shc longevity protein mediate non-genomic androgen action via tyrosine phosphorylation signaling to enhance tumorigenicity of prostate cancer cells. Suresh Veeramani, et al. Free Radic Biol Med. ;53(1):95-108. PMC3384717, F9
Pathway figure: Androgens up-regulating PCa cell proliferation via p66Shc-ROS signal pathway
